hydroxybupropion (cpd24412) in ModelSEED biochemistry

formula C13H19ClNO2, charge 1, mass 255.0; SMILES CC([NH2+]C(C)(C)CO)C(=O)c1cccc(Cl)c1; InChIKey AKOAEVOSDHIVFX-UHFFFAOYSA-O

MetaCyc CPD-3483

Formed in:
- O2 + Bupropion + Reduced-Flavoproteins <=> H2O + H+ + hydroxybupropion + Oxidized-Flavoproteins (rxn26840, EC 1.14.14.1)
- O2 + Bupropion + Reduced flavin <=> H2O + H+ + Flavin + hydroxybupropion (rxn42799)